MNXR204156: reaction in the MetaNetX namespace

Reaction: UDP (MNXM1102128) + keratan sulfate II biosynthesis, precursor 8 (MNXM1560645) + 2 H(+) (MNXM1) = UDP-N-acetyl-alpha-D-glucosamine (MNXM1104529) + keratan sulfate II biosynthesis, precursor 7 (MNXM1560644)
Mass and charge balanced.
Compounds:
- UDP (MNXM1102128; chebi:58223), C9H11N2O12P2, charge -3, SMILES O=C1C=CN([C@@H]2O[C@H](COP(=O)([O-])OP(=O)([O-])[O-])[C@@H](O)[C@H]2O)C(=O)N1
- keratan sulfate II biosynthesis, precursor 8 (MNXM1560645; vmhM:ksii_core2_pre8), C78H122N7O59S, charge -7, SMILES CC([O-])=N[C@@H]1[C@H](O[C@@H]2[C@H](O)[C@@H](O)[C@@H](OS(=O)(=O)O[C@@H]3[C@@H](O)[C@H](N=C(C)[O-])[C@H](O[C@@H]4[C@H](O)[C@@H](O)C(O[C@@H]5[C@@H](O)[C@H](N=C(C)[O-])C(O[C@@H]6[C@H](O)[C@@H](O)C(O[C@@H]([C@@H]7O[C@@](O[C@@H]8[C@@H](O)[C@H](N=C(C)[O-])[C@H](OC9[C@@H](CO)O[C@H](OC%10[C@@H](CO)OC(OC[C@H](N)C(=O)[O-])[C@H](N=C(C)[O-])[C@H]%10O)[C@H](O)[C@H]9O)O[C@H]8CO)(C(=O)O)C[C@H](O)[C@H]7N=C(C)[O-])[C@H](O)CO)O[C@@H]6CO)O[C@H]5CO)O[C@@H]4CO)O[C@H]3CO)O[C@@H]2CO)O[C@@H](CO)[C@H](O)[C@H]1O
- H(+) (MNXM1; mnx:PROTON), H, charge 1, SMILES [H+]
- UDP-N-acetyl-alpha-D-glucosamine (MNXM1104529; chebi:57705), C17H25N3O17P2, charge -2, SMILES CC(=O)N[C@H]1[C@@H](OP(=O)([O-])OP(=O)([O-])OC[C@H]2O[C@@H](N3C=CC(=O)NC3=O)[C@H](O)[C@@H]2O)O[C@H](CO)[C@@H](O)[C@@H]1O
- keratan sulfate II biosynthesis, precursor 7 (MNXM1560644; vmhM:ksii_core2_pre7), C70H110N6O54S, charge -6, SMILES CC([O-])=N[C@@H]1[C@H](OC2[C@@H](CO)O[C@H](OC3[C@@H](CO)OC(OC[C@H](N)C(=O)[O-])[C@H](N=C(C)[O-])[C@H]3O)[C@H](O)[C@H]2O)O[C@@H](CO)[C@H](O[C@]2(C(=O)O)C[C@H](O)[C@@H](N=C(C)[O-])[C@H]([C@H](OC3O[C@H](CO)[C@H](OC4O[C@@H](CO)[C@H](OC5O[C@H](CO)[C@H](O[C@@H]6O[C@@H](CO)[C@H](OS(=O)(=O)O[C@H]7O[C@H](CO)[C@H](O)[C@H](O)[C@H]7O)[C@@H](O)[C@@H]6N=C(C)[O-])[C@H](O)[C@H]5O)[C@@H](O)[C@@H]4N=C(C)[O-])[C@H](O)[C@H]3O)[C@H](O)CO)O2)[C@H]1O

The same reaction in each source database:
- VMH AG13T3g: UDP-N-acetyl-alpha-D-glucosamine(2-) + keratan sulfate II biosynthesis, precursor 7 => h + UDP + keratan sulfate II biosynthesis, precursor 8
